# Cyp4f1 (Cytochrome P450 4F1, P33274), Rattus norvegicus

Lipid metabolism enzyme curated in SwissLipids (SLP:000001703). Curated reactions: 6.

1. leukotriene B4 + O2 + reduced [NADPH—hemoprotein reductase] => 20-hydroxy-leukotriene B4 + H2O + H+ + oxidized [NADPH—hemoprotein reductase] (RHEA:22177)
2. reduced-[NADPH--hemoprotein reductase] + 8-hydroxy-(5Z,9E,11Z,14Z)-eicosatetraenoate + O2 => H2O + 8,20-dihydroxy-(5Z,9E,11Z,14Z)-eicosatetraenoate + oxidized-[NADPH--hemoprotein reductase] + H+ (RHEA:48661)
3. 6-trans-leukotriene B4 + O2 + reduced [NADPH—hemoprotein reductase] => 20-hydroxy-6-trans-leukotriene B4 + H+ + H2O + oxidized [NADPH—hemoprotein reductase] (RHEA:48677)
4. Lipoxin A4 + O2 + reduced-[NADPH--hemoprotein reductase] => 20-hydroxy-lipoxin A4 + H2O + H+ + oxidized-[NADPH--hemoprotein reductase] (RHEA:48649)
5. O2 + 5-hydroxy-(6E,8Z,11Z,14Z)-eicosatetraenoate + reduced-[NADPH--hemoprotein reductase] => 5,20-dihydroxy-(6E,8Z,11Z,14Z)-eicosatetraenoate + H+ + H2O + oxidized-[NADPH--hemoprotein reductase] (RHEA:48657)
6. O2 + (5Z,8Z,11Z,14Z)-eicosatetraenoate + reduced-[NADPH--hemoprotein reductase] => H2O + 20-hydroxy-(5Z,8Z,11Z,14Z)-eicosatetraenoate + H+ + oxidized-[NADPH--hemoprotein reductase] (RHEA:39756)